Transcription factor: DDX5 (DEAD-box helicase 5)
Species: Homo sapiens
Database: TRRUST v2
Content: regulatory links found by sentence-based text mining and checked by hand

Targets, direction not stated (2):
- H19 (H19 imprinted maternally expressed transcript): PMID 20966046
- IGF2 (insulin like growth factor 2): PMID 20966046
